# nebivolol
Type: synthetic organic, approved drug

Targets:
β1-adrenoceptor [ADRB1] (antagonist, selective; pKi 8.0-9.4; human; PMID 20590599, 21865315, 41485077, 36351797, 25250787)
β2-adrenoceptor [ADRB2] (antagonist; pA2 7.9; human; PMID 28400472)
β2-adrenoceptor [ADRB2] (antagonist, partial agonist; pKi 6.9-7.9; human; PMID 20590599, 21865315, 36351797)
β3-adrenoceptor [ADRB3] (antagonist; pKi 6.4-7.0; human; PMID 20590599, 28400472)